Reaction catalysed:
- (S)-carnitine + NAD(+) = 3-dehydrocarnitine + NADH + H(+)
Rhea reactions: (S)-carnitine + NAD(+) = 3-dehydrocarnitine + NADH + H(+) (RHEA:11556)

This is EC 1.1.1.254, (S)-carnitine 3-dehydrogenase.
Other names: D-carnitine dehydrogenase
Class: Oxidoreductases (EC 1.-.-.-) > Acting on the CH-OH group of donors (EC 1.1.-.-) > With NAD(+) or NADP(+) as acceptor (EC 1.1.1.-)
Comments:
- Specific for the (S)-enantiomer of carnitine, i.e., the enantiomer of the substrate of EC 1.1.1.108.
